iBsu1103 (BioModels MODEL2408030002): Cofactors, Vitamins, Prosthetic Groups, Pigments (part 2 of 2)
Organism: an unnamed organism
149 reactions and 159 genes.

75. CTP: 2-C-Methyl-D-erythritol 4-phosphate cytidylyltransferase (rxn03907), EC 2.7.7.60
   CTP_C9H13N3O14P3 + 2 C Methyl D erythritol 4 phosphate ⇌ Pyrophosphate_H2O7P2 + 4 (Cytidine 5' diphospho) 2 C methyl D erythritol  (cytosol)
   Genes: MUY_00097

76. 6-Carboxyhyxanoate:CoA ligase (AMP-forming) (rxn02296), EC 6.2.1.14
   ATP_C10H13N5O13P3 + CoA_C21H33N7O16P3S + H+_H + 6 Carboxyhexanoate → Pyrophosphate_H2O7P2 + AMP_C10H13N5O7P + 6 Carboxyhexanoyl CoA  (cytosol)
   Genes: MUY_00806

77. CoA:apo-[acyl-carrier-protein] pantetheinephosphotransferase (rxn06023), EC 2.7.8.7
   CoA_C21H33N7O16P3S + Apo [acyl carrier protein] HOR ⇌ Adenosine 3',5' bisphosphate + Acyl carrier protein + H+_H  (cytosol)
   Genes: MUY_01823

78. Thiamin hydrolase (rxn01537), EC 3.5.99.2
   H2O_H2O + Thiamin_C12H17N4OS ⇌ H+_H + 4 Amino 5 hydroxymethyl 2 methylpyrimidine + 5 (2 Hydroxyethyl) 4 methylthiazole  (cytosol)
   Genes: MUY_01323

79. Dipicolinate synthase (rxn10061)
   NAD+_C21H26N7O14P2 + L 2,3 Dihydrodipicolinate ⇌ NADH_C21H27N7O14P2 + H+_H + Dipicolinate_C7H3NO4  (cytosol)
   Genes: (MUY_01910) or (MUY_01911)

80. isochorismate:2-oxoglutarate:cyclodienyltransferase(decarboxylating, (rxn04675), EC 2.5.1.64
   2 Oxoglutarate + H+_H + Isochorismate_C10H8O6 → CO2_CO2 + Pyruvate_C3H3O3 + 2 Succinyl 6 hydroxy 2,4 cyclohexadiene 1 carboxylate  (cytosol)
   Genes: MUY_03376

81. O-succinylbenzoate-CoA synthase (rxn02832), EC 4.2.1.113
   2 Succinyl 6 hydroxy 2,4 cyclohexadiene 1 carboxylate → H2O_H2O + 2 Succinylbenzoate  (cytosol)
   Genes: MUY_03372

82. 5,10-Methylenetetrahydrofolate:3-methyl-2-oxobutanoate (rxn00912), EC 2.1.2.11
   H2O_H2O + 3 Methyl 2 oxobutanoic acid + 5,10 Methylenetetrahydrofolate ⇌ Tetrahydrofolate_C19H21N7O6 + 2 Dehydropantoate  (cytosol)
   Genes: MUY_02445

83. (R)-Pantoate:NADP+ 2-oxidoreductase (rxn01790), EC 1.1.1.169
   NADP+_C21H26N7O17P3 + (R) Pantoate ⇌ NADPH_C21H27N7O17P3 + H+_H + 2 Dehydropantoate  (cytosol)
   Genes: MUY_01736

84. ammonium-hydroxide:NADP+ oxidoreductase (rxn00568), EC 1.7.1.4
   3 NADH_C21H27N7O14P2 + 5 H+_H + Nitrite_NO2 → 2 H2O_H2O + 3 NAD+_C21H26N7O14P2 + NH3_H4N  (cytosol)
   Genes: MUY_00462 and MUY_00461 and MUY_00460 and MUY_00459

85. 5,10-Methylenetetrahydrofolate:glycine hydroxymethyltransferase (rxn00692), EC 2.1.2.1
   H2O_H2O + Glycine_C2H5NO2 + 5,10 Methylenetetrahydrofolate ⇌ L Serine + Tetrahydrofolate_C19H21N7O6  (cytosol)
   Genes: MUY_04070

86. Tetrahydrofolate:L-glutamate gamma-ligase (ADP-forming) (rxn00689), EC 6.3.2.17
   ATP_C10H13N5O13P3 + L Glutamate + Tetrahydrofolate_C19H21N7O6 → ADP_C10H13N5O10P2 + Orthophosphate_HO4P + H+_H + Tetrahydrofolyl [Glu](2)  (cytosol)
   Genes: MUY_03076

87. Cephalosporin-C acetylhdrolase (rxn02196), EC 3.1.1.41
   H2O_H2O + Cephalosporin C ⇌ Acetate_C2H3O2 + H+_H + Deacetylcephalosporin C  (cytosol)
   Genes: MUY_00353

88. Nicotinate-nucleotide:pyrophosphate phosphoribosyltransferase (rxn02402), EC 2.4.2.19
   2 H+_H + 5 Phospho alpha D ribose 1 diphosphate + Pyridine 2,3 dicarboxylate → CO2_CO2 + Pyrophosphate_H2O7P2 + Nicotinate D ribonucleotide  (cytosol)
   Genes: MUY_03052

89. rxn05024, EC 4.1.3.36
   H+_H + 2 Succinylbenzoyl CoA → H2O_H2O + 1,4 Dihydroxy 2 naphthoyl CoA  (cytosol)
   Genes: MUY_03374

90. GTP 7,8-8,9-dihydrolase (pyrophosphate-forming) (rxn00300), EC 3.5.4.25
   3 H2O_H2O + GTP_C10H13N5O14P3 → Pyrophosphate_H2O7P2 + Formate_CHO2 + H+_H + 2,5 Diamino 6 (5' phosphoribosylamino) 4 pyrimidineone  (cytosol)
   Genes: MUY_02539

91. 2,5-Diamino-6-hydroxy-4-(5-phosphoribosylamino)-pyrimidine (rxn02475), EC 3.5.4.26
   H2O_H2O + H+_H + 2,5 Diamino 6 (5' phosphoribosylamino) 4 pyrimidineone → NH3_H4N + 5 Amino 6 (5' phosphoribosylamino)uracil  (cytosol)
   Genes: MUY_02541

92. Chorismate pyruvate-lyase (amino-accepting) (rxn00726), EC 4.1.3.27
   NH3_H4N + Chorismate_C10H8O6 → H2O_H2O + Pyruvate_C3H3O3 + H+_H + Anthranilate_C7H6NO2  (cytosol)
   Genes: MUY_02473 and MUY_00081

93. Porphobilinogen ammonia-lyase (polymerizing) (rxn00060), EC 2.5.1.61
   H2O_H2O + 4 Porphobilinogen_C10H13N2O4 → 4 NH3_H4N + Hydroxymethylbilane_C40H38N4O17  (cytosol)
   Genes: MUY_03085

94. Hydroxymethylbilane hydro-lyase(cyclizing) (rxn02264), EC 4.2.1.75
   Hydroxymethylbilane_C40H38N4O17 ⇌ H2O_H2O + Uroporphyrinogen III  (cytosol)
   Genes: (MUY_03084) or (MUY_00463)

95. 4-Nitrophenyl phosphate phosphohydrolase (rxn02166), EC 3.1.3.1
   H2O_H2O + 4 Nitrophenyl phosphate → Orthophosphate_HO4P + H+_H + 4 Nitrophenol  (cytosol)
   Genes: MUY_02632

96. 5,6,7,8-Tetrahydrofolate:NADP+ oxidoreductase (rxn00686), EC 1.5.1.3
   NADP+_C21H26N7O17P3 + Tetrahydrofolate_C19H21N7O6 ⇌ NADPH_C21H27N7O17P3 + H+_H + Dihydrofolate_C19H19N7O6  (cytosol)
   Genes: MUY_02380

97. Dihydrofolate:NADP+ oxidoreductase (rxn01602), EC 1.5.1.3
   NADP+_C21H26N7O17P3 + Dihydrofolate_C19H19N7O6 ⇌ NADPH_C21H27N7O17P3 + H+_H + Folate_C19H17N7O6  (cytosol)
   Genes: MUY_02380

98. O-Succinylbenzoate:CoA ligase (AMP-forming) (rxn02831), EC 6.2.1.26
   ATP_C10H13N5O13P3 + CoA_C21H33N7O16P3S + H+_H + 2 Succinylbenzoate → Pyrophosphate_H2O7P2 + AMP_C10H13N5O7P + 2 Succinylbenzoyl CoA  (cytosol)
   Genes: MUY_03373

99. dimethyallyl diphosphate:NADP+ oxidoreductase (rxn04996), EC 1.17.1.2
   NADPH_C21H27N7O17P3 + H+_H + 1 Hydroxy 2 methyl 2 butenyl 4 diphosphate → H2O_H2O + NADP+_C21H26N7O17P3 + Dimethylallyl diphosphate  (cytosol)
   Genes: MUY_02767

100. Isopentenyl-diphosphate delta3-delta2-isomerase (rxn00830), EC 5.3.3.2
   Isopentenyl diphosphate ⇌ Dimethylallyl diphosphate  (cytosol)
   Genes: MUY_02495

101. Dimethylallyl-diphosphate:isopentenyl-diphosphate (rxn01213), EC 2.5.1.1
   Isopentenyl diphosphate + Dimethylallyl diphosphate → Pyrophosphate_H2O7P2 + Geranyl diphosphate  (cytosol)
   Genes: MUY_02670

102. Geranyl-diphosphate:isopentenyl-diphosphate geranyltrans-transferase (rxn01466), EC 2.5.1.1
   Isopentenyl diphosphate + Geranyl diphosphate → Pyrophosphate_H2O7P2 + trans,trans Farnesyl diphosphate  (cytosol)
   Genes: MUY_02670

103. Penicillin hydrolase (rxn07099), EC 3.5.2.6
   H2O_H2O + Penicillin_C9H10N2O4RS → H+_H + Penicilloic acid  (cytosol)
   Genes: (MUY_00253) or (MUY_00251) or (MUY_00174)

104. 1-Deoxy-D-xylulose-5-phosphate isomeroreductase (rxn03958), EC 1.1.1.267
   NADP+_C21H26N7O17P3 + 2 C Methyl D erythritol 4 phosphate ⇌ NADPH_C21H27N7O17P3 + H+_H + 1 Deoxy D xylulose 5 phosphate  (cytosol)
   Genes: MUY_01887

105. S-Adenosyl-L-methionine:uroporphyrin-III C-methyltransferase (rxn02774), EC 1.3.1.76
   NAD+_C21H26N7O14P2 + Precorrin 2 ⇌ NADH_C21H27N7O14P2 + H+_H + Sirohydrochlorin_C42H38N4O16  (cytosol)
   Genes: MUY_01794

106. L-Aspartate 1-carboxy-lyase (rxn00346), EC 4.1.1.11
   L Aspartate + H+_H → CO2_CO2 + beta Alanine  (cytosol)
   Genes: MUY_02443

107. (R)-Pantoate:beta-alanine ligase (AMP-forming) (rxn01791), EC 6.3.2.1
   ATP_C10H13N5O13P3 + beta Alanine + (R) Pantoate → Pyrophosphate_H2O7P2 + AMP_C10H13N5O7P + Pantothenate_C9H16NO5  (cytosol)
   Genes: MUY_02444

108. rxn05116
   H+_H + 2 Amino 3 oxo 4 phosphonooxybutyrate → CO2_CO2 + 3_Amino_2_oxopropyl phosphate_C3H8NO5P  (cytosol)

109. AMMQT7 (rxn05266)
   NADPH_C21H27N7O17P3 + S Adenosyl L methionine + 2dmmq7_C45H62O2 → NADP+_C21H26N7O17P3 + S Adenosyl L homocysteine + mql7_C46H66O2  (cytosol)
   Genes: MUY_02480

110. NAD kinase (dCTP) (rxn10059), EC 2.7.1.23
   NAD+_C21H26N7O14P2 + dCTP_C9H13N3O13P3 ⇌ NADP+_C21H26N7O17P3 + dCDP_C9H13N3O10P2  (cytosol)
   Genes: MUY_01319

111. L-Glutamate-5-semialdehyde:NADP+ 5-oxidoreductase (phosphorylationg) (rxn02373), EC 1.2.1.41
   NADPH_C21H27N7O17P3 + L Glutamyl 5 phosphate → NADP+_C21H26N7O17P3 + Orthophosphate_HO4P + L Glutamate 5 semialdehyde  (cytosol)
   Genes: MUY_01480

112. N-Ribosylnicotinamide:orthophosphate ribosyltransferase (rxn01646), EC 2.4.2.1
   Orthophosphate_HO4P + N Ribosylnicotinamide ⇌ Nicotinamide_C6H6N2O + alpha D Ribose 1 phosphate  (cytosol)
   Genes: (MUY_02564) or (MUY_02342)

113. Nicotinamide amidohydrolase (rxn00938), EC 3.5.1.19
   H2O_H2O + Nicotinamide_C6H6N2O → NH3_H4N + Nicotinate_C6H4NO2  (cytosol)
   Genes: (MUY_03485) or (MUY_00022)

114. GTP 7,8-8,9-dihydrolase (rxn00299), EC 3.5.4.16
   H2O_H2O + GTP_C10H13N5O14P3 → Formate_CHO2 + H+_H + 2 Amino 4 hydroxy 6 (erythro 1,2,3 trihydroxypropyl)dihydropteridine triphosphate  (cytosol)
   Genes: (MUY_02483) or (MUY_00802)

115. 2-Amino-4-hydroxy-6-(erythro-1,2,3-trihydroxypropyl) (rxn03167), EC 3.1.3.1
   3 H2O_H2O + 2 Amino 4 hydroxy 6 (erythro 1,2,3 trihydroxypropyl)dihydropteridine triphosphate → 3 Orthophosphate_HO4P + 3 H+_H + 2 Amino 4 hydroxy 6 (D erythro 1,2,3 trihydroxypropyl) 7,8 dihydropteridine  (cytosol)
   Genes: MUY_02632

116. 2-Amino-4-hydroxy-6-(D-erythro-1,2,3-trihydroxypropyl)-7,8- (rxn02504), EC 4.1.2.25
   2 Amino 4 hydroxy 6 (D erythro 1,2,3 trihydroxypropyl) 7,8 dihydropteridine ⇌ Glycolaldehyde_C2H4O2 + 2 Amino 4 hydroxy 6 hydroxymethyl 7,8 dihydropteridine  (cytosol)
   Genes: MUY_00084

117. ITP diphosphohydrolase (rxn00513), EC 3.6.1.5
   H2O_H2O + ITP_C10H12N4O14P3 → Orthophosphate_HO4P + H+_H + IDP_C10H12N4O11P2  (cytosol)
   Genes: MUY_03122

118. 4-Guanidinobutanamide amidohydrolase (rxn02275), EC 3.5.1.4
   H2O_H2O + 4 Guanidinobutanamide → NH3_H4N + 4 Guanidinobutanoate  (cytosol)
   Genes: MUY_01519

119. 4-Hydroxybenzoyl-CoA hydrolase (rxn00965), EC 3.1.2.23
   H2O_H2O + 4 Hydroxybenzoyl CoA → CoA_C21H33N7O16P3S + H+_H + 4 Hydroxybenzoate  (cytosol)
   Genes: MUY_02081

120. Acetyl-CoA:acetyl-CoA C-acetyltransferase (rxn00178), EC 2.3.1.9
   2 Acetyl CoA ⇌ CoA_C21H33N7O16P3S + Acetoacetyl CoA  (cytosol)
   Genes: (MUY_04106) or (MUY_03591)

121. succinyl-CoA:enzyme N6-(dihydrolipoyl)lysine S-succinyltransferase (rxn01872), EC 2.3.1.61
   Succinyl CoA + Dihydrolipoamide_C8H17NOS2 ⇌ CoA_C21H33N7O16P3S + S Succinyldihydrolipoamide  (cytosol)
   Genes: MUY_02316

122. nucleoside-triphosphatase (dITP) (rxn09011), EC 3.6.1.15
   H2O_H2O + dITP_C10H12N4O13P3 → Orthophosphate_HO4P + H+_H + dIDP_C10H12N4O10P2  (cytosol)
   Genes: MUY_03122

123. Glycerone phosphate phosphohydrolase (alkaline optimum) (rxn00743), EC 3.1.3.1
   H2O_H2O + Glycerone phosphate → Orthophosphate_HO4P + H+_H + Glycerone_C3H6O3  (cytosol)
   Genes: MUY_02632

124. 1-(5-phospho-D-ribosyl)-AMP 1,6-hydrolase (rxn02835), EC 3.5.4.19
   H2O_H2O + Phosphoribosyl AMP ⇌ 5 (5 Phospho D ribosylaminoformimino) 1 (5 phosphoribosyl) imidazole 4 carboxamide  (cytosol)
   Genes: MUY_03865

125. Aminoacetic acid:oxygen oxidoreductase (deaminating) (rxn00269), EC 1.4.3.3
   H2O_H2O + Oxygen_O2 + Glycine_C2H5NO2 → NH3_H4N + H2O2_H2O2 + Glyoxylate_C2HO3  (cytosol)
   Genes: MUY_03567

126. glycine synthase (rxn00908), EC 2.1.2.10
   NAD+_C21H26N7O14P2 + Glycine_C2H5NO2 + Tetrahydrofolate_C19H21N7O6 → NADH_C21H27N7O14P2 + CO2_CO2 + NH3_H4N + 5,10 Methylenetetrahydrofolate  (cytosol)
   Genes: MUY_02701 and MUY_02702 and MUY_02703 and MUY_03588

127. 5,10-Methylenetetrahydrofolate:dUMP C-methyltransferase (rxn01520), EC 2.1.1.45
   5,10 Methylenetetrahydrofolate + dUMP_C9H12N2O8P → dTMP_C10H14N2O8P + Dihydrofolate_C19H19N7O6  (cytosol)
   Genes: MUY_02058

128. DHNAOT7 (rxn05267)
   NAD+_C21H26N7O14P2 + 1,4 Dihydroxy 2 naphthoate + all trans Heptaprenyl diphosphate → NADH_C21H27N7O14P2 + CO2_CO2 + Pyrophosphate_H2O7P2 + 2dmmq7_C45H62O2  (cytosol)
   Genes: MUY_03378

129. Orotidine-5'-phosphate:pyrophosphate phosphoribosyltransferase (rxn01362), EC 2.4.2.10
   5 Phospho alpha D ribose 1 diphosphate + Orotate_C5H3N2O4 → Pyrophosphate_H2O7P2 + Orotidine 5' phosphate  (cytosol)
   Genes: MUY_01786

130. trans-hexaprenyltranstransferase (rxn03891), EC 2.5.1.30
   Isopentenyl diphosphate + all trans Hexaprenyl diphosphate → Pyrophosphate_H2O7P2 + all trans Heptaprenyl diphosphate  (cytosol)
   Genes: MUY_02479 and MUY_02481

131. di-trans,poly-cis-Decaprenyl-diphosphate:isopentenyl-diphosphate (rxn04308), EC 2.5.1.31
   7 Isopentenyl diphosphate + trans,trans,cis Geranylgeranyl diphosphate → 7 Pyrophosphate_H2O7P2 + Undecaprenyl diphosphate  (cytosol)
   Genes: MUY_01885

132. 10-Formyltetrahydrofolate:L-glutamate ligase (ADP-forming) (rxn01210), EC 6.3.2.12
   ATP_C10H13N5O13P3 + L Glutamate + 10 Formyltetrahydrofolate → ADP_C10H13N5O10P2 + Orthophosphate_HO4P + H+_H + 10 Formyltetrahydrofolyl L glutamate  (cytosol)
   Genes: MUY_03076

133. Biotin synthase (rxn08180), EC 2.8.1.6
   S Adenosyl L methionine + Sulfur_S + Dethiobiotin_C10H17N2O3 → L Methionine + H+_H + Biotin_C10H15N2O3S + 5' Deoxyadenosine  (cytosol)
   Genes: MUY_00810

134. (2R)-O-phospho-3-sulfolactate sulfo-lyase (rxn07307), EC 4.4.1.19
   (2R) O Phospho 3 sulfolactate ⇌ Phosphoenolpyruvate_C3H3O6P + Sulfite_HO3S  (cytosol)
   Genes: MUY_02194

135. Chorismate pyruvate-lyase (amino-accepting) (rxn00727), EC 4.1.3.27
   L Glutamine + Chorismate_C10H8O6 → Pyruvate_C3H3O3 + L Glutamate + H+_H + Anthranilate_C7H6NO2  (cytosol)
   Genes: MUY_00081 and MUY_02473

136. O-Phospho-4-hydroxy-L-threonine:2-oxoglutarate aminotransferase (rxn03445), EC 2.6.1.52
   2 Oxoglutarate + O Phospho 4 hydroxy L threonine ⇌ L Glutamate + 2 Oxo 3 hydroxy 4 phosphobutanoate  (cytosol)
   Genes: MUY_01128

137. chorismate:L-glutamine aminotransferase (rxn01257), EC 2.6.1.85
   L Glutamine + Chorismate_C10H8O6 ⇌ L Glutamate + 4 Amino 4 deoxychorismate  (cytosol)
   Genes: MUY_00080 and MUY_00081

138. 4-amino-4-deoxychorismate pyruvate-lyase (rxn03841), EC 4.1.3.38
   4 Amino 4 deoxychorismate → Pyruvate_C3H3O3 + H+_H + 4 Aminobenzoate  (cytosol)
   Genes: MUY_00082

139. Carbamoyl-phosphate:L-aspartate carbamoyltransferase (rxn01018), EC 2.1.3.2
   L Aspartate + Carbamoyl phosphate_CH3NO5P → Orthophosphate_HO4P + 2 H+_H + N Carbamoyl L aspartate  (cytosol)
   Genes: MUY_01779

140. 3,4_Dihydroxy_2_buta 4_phosphate synthase (rxn05040), EC 4.1.99.12
   D Ribulose 5 phosphate → Formate_CHO2 + H+_H + 3,4 Dihydroxy 2 buta 4 phosphate  (cytosol)
   Genes: MUY_02539

141. 5-Aminolevulinate hydro-lyase(adding 5-aminolevulinate and (rxn00029), EC 4.2.1.24
   2 5 Aminolevulinate → 2 H2O_H2O + H+_H + Porphobilinogen_C10H13N2O4  (cytosol)
   Genes: MUY_03083

142. 2-succinyl-6-hydroxy-2,4-cyclohexadiene-1-carboxylate synthase (rxn11703), EC 4.2.99.20
   2 Succinyl 5 enolpyruvyl 6 hydroxy 3 cyclohexene 1 carboxylate → Pyruvate_C3H3O3 + 2 Succinyl 6 hydroxy 2,4 cyclohexadiene 1 carboxylate  (cytosol)
   Genes: MUY_03375

143. S-Adenosyl-L-methionine:8-amino-7-oxononanoate aminotransferase (rxn02312), EC 2.6.1.62
   S Adenosyl L methionine + 8 Amino 7 oxononanoate ⇌ 7,8 Diaminononanoate + S Adenosyl 4 methylthio 2 oxobutanoate  (cytosol)
   Genes: MUY_00807

144. 5-Formyltetrahydrofolate cyclo-ligase (ADP-forming) (rxn01653), EC 6.3.3.2
   ATP_C10H13N5O13P3 + 5 Formyltetrahydrofolate → ADP_C10H13N5O10P2 + Orthophosphate_HO4P + 5,10 Methenyltetrahydrofolate  (cytosol)
   Genes: MUY_02738

145. L-aspartate oxidase (rxn00338), EC 1.4.3.16
   Oxygen_O2 + L Aspartate → H2O2_H2O2 + H+_H + Iminoaspartate_C4H3NO4  (cytosol)
   Genes: MUY_03053

146. quinolinate synthase (rxn02988), EC 2.5.1.72
   Glycerone phosphate + Iminoaspartate_C4H3NO4 → 2 H2O_H2O + Orthophosphate_HO4P + H+_H + Pyridine 2,3 dicarboxylate  (cytosol)
   Genes: MUY_03051

147. glycerol_3_phosphate dehydrogenase (menaqui 7) (rxn05739), EC 1.1.99.5
   sn Glycerol 3 phosphate + Menaqui 7 → Glycerone phosphate + mql7_C46H66O2  (cytosol)
   Genes: MUY_01027

148. (S)-Dihydroorotate:oxygen oxidoreductase (rxn01360), EC 1.3.3.1
   Oxygen_O2 + (S) Dihydroorotate → H2O2_H2O2 + Orotate_C5H3N2O4  (cytosol)
   Genes: MUY_01783 and MUY_01784

149. rxn04712, EC 4.1.99.-
   Fumarate_C4H2O4 + 2 Methylnaphthalene → Naphthyl 2 methyl succinic acid  (cytosol)
   Genes: MUY_01608